# 4-phospho-D-threonate 3-dehydrogenase
EC 1.1.1.408
Class: Oxidoreductases > Acting on the CH-OH group of donors > With NAD+ or NADP+ as acceptor
Systematic name: 4-phospho-D-threonate:NAD+ 3-oxidoreductase
Also called: pdxA2 (gene name) (ambiguous)

[Reaction]
* 4-phospho-D-threonate + NAD+ = glycerone phosphate + CO2 + NADH + H+ (overall reaction)
* (1a) 4-phospho-D-threonate + NAD+ = 3-dehydro-4-phospho-D-erythronate + NADH + H+
* (1b) 3-dehydro-4-phospho-D-erythronate = glycerone phosphate + CO2 (spontaneous)

[Reactions in KEGG]
* 4-Phospho-D-threonate + NAD+ <=> Glycerone phosphate + NADH + CO2 + H+ (R11724)

[Substrates]
* 4-phospho-D-threonate; NAD+; 3-dehydro-4-phospho-D-erythronate

[Products]
* glycerone phosphate; CO2; NADH; H+; 3-dehydro-4-phospho-D-erythronate

[Comment]
* The enzyme, characterized from bacteria, is involved in a pathway for D-threonate catabolism.

[Orthologs]
* 4-phospho-D-threonate 3-dehydrogenase / 4-phospho-D-erythronate 3-dehydrogenase (pdxA2, K22024)

[History]
* EC 1.1.1.408 created 2017

[References]
* Zhang X et al. Assignment of function to a domain of unknown function: DUF1537 is a new kinase family in catabolic pathways for acid sugars. Proc Natl Acad Sci U S A 113:E4161-9 (2016) PMID:27402745
